Relations of Homo sapiens TAGLN2 in Comparative Toxicogenomics Database, through Pathway Commons
Gene-to-gene relations here were derived automatically, often by joining two papers through a shared chemical. They need not mean that one gene acts on the other.

TAGLN2 has its expression controlled by FGF2 [PMID 37664457]; NOG [PMID 27188386]; TGFB1 [PMID 30165855].
TAGLN2 has its state changed by AQP7 [PMID 11972053, 32406909]; AQP9 [PMID 11972053, 19341753, 32406909]; AS3MT [PMID 28537708, 32406909]; CTSL [PMID 23968587, 32406909]; FLOT1 [PMID 22669515, 25895662]; FLOT2 [PMID 22669515, 25895662]; GSTO1 [PMID 16930657, 32406909]; OGA; PNP [PMID 12928150, 19248796, 32406909]; SLCO1B1 [PMID 16479312, 32406909].
TAGLN2 is affected by 17beta-estradiol [PMID 30165855]; 2,2',4,4'-Tetrabromodiphenyl ether [PMID 31675489]; 2,4-dibromophenyl 2,4,6-tribromophenyl ether [PMID 31675489]; 2-methylcholine [PMID 21179406]; 4,4'-sulfonyldiphenol [PMID 34186270]; Bisphenol B [PMID 34186270]; CGP 52608 [PMID 28238834]; Manganese [PMID 17175027]; N(alpha)-methyl-L-tryptophan [PMID 31054353]; N-methyl-4-phenylpyridinium [PMID 24810058]; Nicotine [PMID 16949557]; Selenium [PMID 19244175]; aflatoxin B1 [PMID 27153756]; all-trans-retinoic acid [PMID 20488242, 33167477]; arsenite(3-) [PMID 32406909]; artenimol; atrazine [PMID 22378314, 25275270]; benzatropine [PMID 34122009]; benzo[a]pyrene [PMID 27901495, 32234424, 32417428]; bisphenol A [PMID 29275510, 30816183, 32528016, 34947998]; bisphenol F [PMID 34186270]; bortezomib [PMID 20977926]; butan-1-ol [PMID 29432896]; cadmium dichloride [PMID 24527689]; calycosin [PMID 24455688].
TAGLN2 is affected by cannabidiol [PMID 34122009]; carbamazepine [PMID 25979313]; cisplatin [PMID 27392435]; clozapine [PMID 34122009]; cobalt dichloride [PMID 19376846]; copper(II) oxide [PMID 25470785]; cyclosporin A [PMID 25562108]; diallyl trisulfide [PMID 16344271]; dorsomorphin [PMID 27188386]; doxorubicin [PMID 29385562, 29803840]; entinostat [PMID 27188386]; enzyme inhibitor [PMID 23301498]; haloperidol [PMID 34122009]; ivermectin [PMID 32959892]; lead(0) [PMID 28903495]; manganese(II) chloride [PMID 17175027]; methyl methanesulfonate [PMID 23649840]; nickel atom [PMID 25583101]; ochratoxin A [PMID 26861962]; panobinostat [PMID 26272509, 27188386]; paracetamol [PMID 22230336]; phenylmercury acetate [PMID 26272509, 27188386]; ribonucleotide; silicon dioxide [PMID 25895662]; sodium arsenite [PMID 34032870].
TAGLN2 is affected by sulforaphane [PMID 31838189]; sunitinib [PMID 31533062]; tanespimycin [PMID 31370342]; thapsigargin [PMID 22378314]; trichostatin A [PMID 24935251, 26272509, 27188386]; urethane [PMID 16289808, 28818685]; valproic acid [PMID 15345369, 19136453, 23179753, 24383497, 24896083, 24935251 and 5 more]; vorinostat [PMID 27188386].
TAGLN2 is in a complex with G3BP1; RORA.